A KEGG ortholog group

[Functional classification]
  KEGG Orthology (KO) > Brite Hierarchies > Protein families: metabolism > Glycosyltransferases
  Enzymes > 2. Transferases > 2.4  Glycosyltransferases > 2.4.1  Hexosyltransferases > 2.4.1.253  this ortholog
  Glycosyltransferases > Others > Hydrophobic molecule

Name of this ortholog: baicalein 7-O-glucuronosyltransferase
KEGG ortholog K21370
Symbol: UBGAT
EC: 2.4.1.253

[Cross-references]
  GO: 0102159
  CAZy: GT1

[References]
  Nagashima S et al. Purification and characterization of UDP-glucuronate: baicalein 7-O-glucuronosyltransferase from Scutellaria baicalensis Georgi. cell suspension cultures. Phytochemistry 53:533-8 (2000) doi:10.1016/S0031-9422(99)00593-2
